Pathway figure: Altered fluxes in the PIM and LM/LAM biosynthetic pathways in the lpqW mutant and derived bypass mutants
Paper: Mutations in pimE Restore Lipoarabinomannan Synthesis and Growth in a Mycobacterium smegmatis lpqW Mutant . Paul K. Crellin, et al. J Bacteriol. 2008 May;190(10):3690-3699. PMC2395014, F6

Caption: Altered fluxes in the PIM and LM/LAM biosynthetic pathways in the lpqW mutant and derived bypass mutants. The major accumulating PIM and LAM species in wild-type and mutant strains are underlined. (A) Proposed role of LpqW and PimE in the wild type. PimE converts AcPIM4 into AcPIM5 on the extracytoplasmic face of the cytoplasmic membrane. LpqW, on the other hand, is involved in channeling AcPIM4 into the LM/LAM biosynthetic pathway (see Discussion). (B) Mutants of lpqW lose the ability to produce normal quantities of LAM (top panel). This is overcome through evolution in complex media, resulting from the selection of spontaneous pimE mutants. These mutants accumulate AcPIM4, rebalancing the biosynthetic pathway to restore LAM production. The pimE mutants either show partial PimE activity, where AcPIM5 production is reduced and AcPIM4 accumulates, or a complete loss of PimE function, where AcPIM5 synthesis is absent.
